5alpha-Androst-1-ene-3,11,17-trione
KEGG compound C15406

Properties:
- Formula: C19H24O3
- Exact mass: 300.1725
- Mol weight: 300.3921

Cross-references:
- PubChem: 17396403
- ChEBI: 79907
- NIKKAJI: J2.794.380B
